Regulon: YjiR regulon
Species: Enterobacter sp. 638
Database: RegPrecise 3
Regulator family: GntR/MocR
Regulator locus tag: Ent638_0494
Regulog: YjiR - Enterobacteriales
Regulator type: Transcription factor
Size: 1 genes in 1 operons
Method: comparative genomics reconstruction; positions are relative to the first gene's start codon

Regulated operons:
- yjiS. Site: TACAGAT-(17)-TTCAGAA-(13)-ATCTGTA-(23)-ATCTGTA at -136 (score 16.5). Genes: yjiS (Ent638_0495): putative cytoplasmic protein of unknown function DUF1127.
